MNXR187803: reaction in the MetaNetX namespace

Reaction: O-(S-docosanoylpantetheine-4'-phosphoryl)-L-serine residue + 3 malonyl-CoA + 5 NADPH = 5 CO2 + O-(S-C34-carboxyphthiodiolenoneylpantetheine-4'-phosphoryl)-L-serine residue + 5 NADP(+) + 5 CoA + 2 H2O
Not balanced or not checked.
Compounds:
- O-(S-docosanoylpantetheine-4'-phosphoryl)-L-serine residue (MNXM10779; chebi:142238), C36H67N3O9PS*2, charge -1, SMILES [*]N[C@@H](COP(=O)([O-])OCC(C)(C)[C@@H](O)C(=O)NCCC(=O)NCCSC(=O)CCCCCCCCCCCCCCCCCCCCC)C([*])=O
- malonyl-CoA (MNXM1106093; chebi:57384), C24H33N7O19P3S, charge -5, SMILES CC(C)(COP(=O)([O-])OP(=O)([O-])OC[C@H]1O[C@@H](N2C=NC3=C2N=CN=C3N)[C@H](O)[C@@H]1OP(=O)([O-])[O-])[C@@H](O)C(=O)NCCC(=O)NCCSC(=O)CC(=O)[O-]
- NADPH (MNXM738702; chebi:57783), C21H26N7O17P3, charge -4, SMILES NC(=O)C1=CN([C@@H]2O[C@H](COP(=O)([O-])OP(=O)([O-])OC[C@H]3O[C@@H](N4C=NC5=C4N=CN=C5N)[C@H](OP(=O)([O-])[O-])[C@@H]3O)[C@@H](O)[C@H]2O)C=CC1
- CO2 (MNXM13; chebi:16526), CO2, charge 0, SMILES O=C=O
- O-(S-C34-carboxyphthiodiolenoneylpantetheine-4'-phosphoryl)-L-serine residue (MNXM164637; chebi:142237), C48H87N3O12PS*2, charge -1, SMILES [*]N[C@@H](COP(=O)([O-])OCC(C)(C)[C@@H](O)C(=O)NCCC(=O)NCCSC(=O)C(C)C(=O)/C(C)=C/CCC[C@@H](O)C[C@H](O)CCCCCCCCCCCCCCCCCCCCC)C([*])=O
- NADP(+) (MNXM5; chebi:58349), C21H25N7O17P3, charge -3, SMILES NC(=O)C1=CC=C[N+]([C@@H]2O[C@H](COP(=O)([O-])OP(=O)([O-])OC[C@H]3O[C@@H](N4C=NC5=C4N=CN=C5N)[C@H](OP(=O)([O-])[O-])[C@@H]3O)[C@@H](O)[C@H]2O)=C1
- CoA (MNXM727276; chebi:57287), C21H32N7O16P3S, charge -4, SMILES CC(C)(COP(=O)([O-])OP(=O)([O-])OC[C@H]1O[C@@H](N2C=NC3=C2N=CN=C3N)[C@H](O)[C@@H]1OP(=O)([O-])[O-])[C@@H](O)C(=O)NCCC(=O)NCCS
- H2O (WATER; mnx:WATER), H2O, charge 0, SMILES [H]O[H]

The same reaction in each source database:
- ModelSEED rxn48082: 5 NADPH + 10 H+ + 3 Malonyl-CoA + Behenoyl-ACPs = 2 H2O + 5 NADP + 5 CoA + 5 CO2 + C34-carboxyphthiodiolenone-PpsAE
